ELAVL1: pathway-derived functional interactions
Reactome functional interaction network. Organism: Homo sapiens.

- ELAVL1 is acted on by [catalysis] PRKCA, PRKCD.
- ELAVL1 is functionally linked, without direction, to [same complex, shared input] ANP32A, NUP214, SET, TNFSF13, XPO1.
- ELAVL1 is functionally linked, without direction, to [same complex] ALYREF, AQR, BCAS2, BUD31, CCAR1, CD2BP2, CDC40, CDC5L, CHERP, CLP1, CPSF1, CPSF2, CPSF3, CPSF4, CPSF6, CPSF7, CRNKL1, CSTF1, CSTF2, CSTF2T, CSTF3, CTNNBL1, CWC15, CWC22, CWC25, CWC27, DDX23, DDX42, DDX46, DDX5, DHX15, DHX16, DHX38, DHX9, DNAJC8, EFTUD2, EIF4A3, ELAVL2, FIP1L1, FUS, GPKOW, GTF2F1, GTF2F2, HNRNPA0, HNRNPA1, HNRNPA2B1, HNRNPA3, HNRNPC, HNRNPD, HNRNPF, HNRNPH1, HNRNPH2, HNRNPK, HNRNPL, HNRNPM, HNRNPR, HNRNPU, HNRNPUL1, HSPA8, ISY1, NCBP1, NCBP2, NUDT21, PABPN1, PAPOLA, PCBP1, PCBP2, PCF11, PHF5A, PLRG1, POLR2A, POLR2B, POLR2C, POLR2D, POLR2E, POLR2F, POLR2G, POLR2H, POLR2I, POLR2J, POLR2K, POLR2L, PPIE, PPIL1, PQBP1, PRCC, PRPF19, PRPF6, PRPF8, PTBP1, PUF60, RBM17, RBM22, RBM5, RBMX, RNPS1, SF3A1, SF3A2, SF3A3, SF3B1, SF3B2, SF3B3, SF3B4, SF3B5, SF3B6, SMNDC1, SNRNP200, SNRNP40, SNRPA1, SNRPB, SNRPB2, SNRPD1, SNRPD2, SNRPD3, SNRPE, SNRPF, SNRPG, SNRPN, SNW1, SRRM1, SRRM2, SRRT, SRSF1, SRSF11, SRSF2, SRSF3, SRSF4, SRSF5, SRSF6, SRSF7, SRSF9, SUGP1, SYMPK, TXNL4A, U2AF1, U2AF1L4, U2AF2, U2SURP, WBP11, WDR33, XAB2, YBX1.